Type: synthetic organic

Targets:
1. NOP receptor [OPRL1] (antagonist, selective; pKi 9.2-9.5; human; PMID 14593080, 17329552)
2. NOP receptor [OPRL1] (antagonist; pIC50 8.2-9.7; human; PMID 14593080, 17329552)

Ligand: SB 612111